RHEA:60608: 1-tetradecanoyl-sn-glycero-3-phosphoethanolamine = 1-tetradecanoyl-sn-glycero-2,3-cyclic phosphate + ethanolamine

Left side:
- 1-tetradecanoyl-sn-glycero-3-phosphoethanolamine [1-myristoyl-sn-glycero-3-phosphoethanolamine zwitterion]: CHEBI:84299; formula C19H40NO7P, charge 0; SMILES CCCCCCCCCCCCCC(=O)OC[C@@H](O)COP(=O)([O-])OCC[NH3+]
Right side:
- 1-tetradecanoyl-sn-glycero-2,3-cyclic phosphate [1-myristoyl-sn-glycero-2,3-cyclic-phosphate(1−)]: CHEBI:143882; formula C17H32O6P, charge -1; SMILES CCCCCCCCCCCCCC(=O)OC[C@@H]1COP(=O)([O-])O1
- ethanolamine [ethanolaminium(1+)]: CHEBI:57603; formula C2H8NO, charge 1; SMILES [NH3+]CCO
Reaction SMILES (left to right): CCCCCCCCCCCCCC(=O)OC[C@@H](O)COP(=O)([O-])OCC[NH3+]>>CCCCCCCCCCCCCC(=O)OC[C@@H]1COP(=O)([O-])O1.[NH3+]CCO
Status: approved, chemically balanced.
Specific form of: a 1-acyl-sn-glycero-3-phosphoethanolamine = a 1-acyl-sn-glycero-2,3-cyclic phosphate + ethanolamine (RHEA:60704)

Enzymes curated in Swiss-Prot (3 proteins, 2 organisms):
- Loxosceles arizonica (Arizona brown spider): Dermonecrotic toxin LarSicTox-betaID1 (A0A0D4WTV1; experimental; PMID:25752604)
- Sicarius terrosus (Cave spider): Dermonecrotic toxin StSicTox-betaIB1i (A0A0D4WV12; experimental; PMID:25752604); Dermonecrotic toxin StSicTox-betaIC1 (C0JB39; by similarity)

Literature: PMID:25752604
